Reaction: NADH (MNXM10) + 3-oxo-(13Z)-eicosenoyl-CoA (MNXM1101933) + H(+) (MNXM1) = 3(S)-Hydroxy-13-Cis-Eicosenoyl Coenzyme A (MNXM1370947) + NAD(+) (MNXM8)
Mass and charge balanced.
Compounds:
- NADH (MNXM10; chebi:57945), C21H27N7O14P2, charge -2, SMILES NC(=O)C1=CN([C@@H]2O[C@H](COP(=O)([O-])OP(=O)([O-])OC[C@H]3O[C@@H](N4C=NC5=C4N=CN=C5N)[C@H](O)[C@@H]3O)[C@@H](O)[C@H]2O)C=CC1
- 3-oxo-(13Z)-eicosenoyl-CoA (MNXM1101933; chebi:76559), C41H66N7O18P3S, charge -4, SMILES CCCCCC/C=C\CCCCCCCCCC(=O)CC(=O)SCCNC(=O)CCNC(=O)[C@H](O)C(C)(C)COP(=O)([O-])OP(=O)([O-])OC[C@H]1O[C@@H](N2C=NC3=C2N=CN=C3N)[C@H](O)[C@@H]1OP(=O)([O-])[O-]
- H(+) (MNXM1; mnx:PROTON), H, charge 1, SMILES [H+]
- 3(S)-Hydroxy-13-Cis-Eicosenoyl Coenzyme A (MNXM1370947; biggM:M00702), C41H68N7O18P3S, charge -4, SMILES CCCCCC/C=C\CCCCCCCCC[C@H](O)CC(=O)SCCNC(=O)CCNC(=O)[C@H](O)C(C)(C)COP(=O)([O-])OP(=O)([O-])OC[C@H]1O[C@@H](N2C=NC3=C2N=CN=C3N)[C@H](O)[C@@H]1OP(=O)([O-])[O-]
- NAD(+) (MNXM8; chebi:57540), C21H26N7O14P2, charge -1, SMILES NC(=O)C1=CC=C[N+]([C@@H]2O[C@H](COP(=O)([O-])OP(=O)([O-])OC[C@H]3O[C@@H](N4C=NC5=C4N=CN=C5N)[C@H](O)[C@@H]3O)[C@@H](O)[C@H]2O)=C1

The same reaction in each source database:
- BiGG: H+ + Nicotinamide adenine dinucleotide - reduced + 3-Oxo-13-Cis-Eicosenoyl Coenzyme A = Nicotinamide adenine dinucleotide + 3(S)-Hydroxy-13-Cis-Eicosenoyl Coenzyme A

Names: 3-Hydroxyacyl Coenzyme A Dehydrogenase

Source identifiers: BiGG HMR_3242
MetaNetX MNXR158666
